# The Two-Photon 3D Laser-printing Pore-forming (2H+LP) Family (TC 1.O.9)

Transporter Classification Database family. Class 1: Channels/Pores; subclass 1.O: .

The Two-Photon 3D Laser-printing Pore-forming (2H+LP) Family By using two-photon 3D laser printing, 2D and 3D hydrogel architectures were manufactured with high precision and nearly arbitrary shape inside preformed giant unilamellar lipid vesicles (GUVs) (Abele et al. 2021). The required water-soluble photoresist is brought into the GUVs by diffusion in a single mixing step. Femtosecond two-photon printing inside the compartment does not destroy the GUVs, but early functional architectures were realized. In particular, a transmembrane structure acting as a pore was 3D printed, thereby allowing for the transport of biological cargo, including DNA, into the synthetic compartment. These experiments show that two-photon 3D laser microprinting can be an important addition to the existing toolbox of synthetic biology (Abele et al. 2021).